MNXR147235: 2-acylglycerophosphocholine O-acyltransferase

Reaction: a 1-lysophosphatidylcholine + an acyl-CoA = a phosphatidylcholine + CoA
Not balanced or not checked.
Compounds:
- a 1-lysophosphatidylcholine (MNXM1108089; metacycM:2-Acylglycero-Phosphocholines), C9H19NO7P*, charge 0, SMILES [*]C(=O)O[C@H](CO)COP(=O)([O-])OCC[N+](C)(C)C
- an acyl-CoA (MNXM729253; metacycM:ACYL-COA), C22H31N7O17P3S*, charge -4, SMILES [*]C(=O)SCCNC(=O)CCNC(=O)[C@H](O)C(C)(C)COP(=O)([O-])OP(=O)([O-])OC[C@H]1O[C@@H](N2C=NC3=C2N=CN=C3N)[C@H](O)[C@@H]1OP(=O)([O-])[O-]
- a phosphatidylcholine (MNXM726688; metacycM:PHOSPHATIDYLCHOLINE), C10H19NO8P*2, charge 1, SMILES [*]C(=O)OC[C@H](COP(=O)(O)OCC[N+](C)(C)C)OC([*])=O
- CoA (MNXM727276; chebi:57287), C21H32N7O16P3S, charge -4, SMILES CC(C)(COP(=O)([O-])OP(=O)([O-])OC[C@H]1O[C@@H](N2C=NC3=C2N=CN=C3N)[C@H](O)[C@@H]1OP(=O)([O-])[O-])[C@@H](O)C(=O)NCCC(=O)NCCS
EC numbers: 2.3.1.62 (2-acylglycerophosphocholine O-acyltransferase)

The same reaction in each source database:
- MetaCyc 2.3.1.62-RXN: a 1-lysophosphatidylcholine + an acyl-CoA = a phosphatidylcholine + coenzyme A
